esr2a, estrogen receptor 2a (Danio rerio)
=========================================

Lipid-related gene in the LIPID MAPS Proteome Database (LMP011529). Gene ID 317734. UniProt Q7ZU32.

Synonyms: ER[b]2; ER[b]a; zfER[b]2; zfER-beta2
Similarity: Belongs to the nuclear hormone receptor family.
Similarity: Belongs to the nuclear hormone receptor family. NR3 subfamily.
Similarity: Contains nuclear receptor DNA-binding domain.
Subcellular Location: Nucleus .
GO function: estrogen receptor activity (IEA); sequence-specific DNA binding (IEA); sequence-specific DNA binding transcription factor activity (IEA); steroid binding (IEA); zinc ion binding (IEA)
GO process: intracellular estrogen receptor signaling pathway (IEA); transcription, DNA-templated (IEA)
GO component: nucleus (IEA)
Domains: Estrogen receptor beta, N-terminal; Estrogen receptor beta/gamma; Nuclear hormone receptor, ligand-binding; Nuclear hormone receptor, ligand-binding, core; Oestrogen receptor/oestrogen-related receptor; Steroid hormone receptor; Zinc finger, NHR/GATA-type; Zinc finger, nuclear hormone receptor-type